One subsystem of iECOK1_1307, a genome-scale metabolic model of Escherichia coli IHE3034: 2 reactions and 6 genes.

1. Phosphoethanolamine lipid IVa transport via vector periplasm to extracellular
   Periplasmic lipid A binding protein + 1' Phosphoethanolamin lipidIVa => 1' Phosphoethanolamin lipidIVa  (periplasm)
   Genes: (lptB [ECOK1_3622] and ECOK1_4778 and ECOK1_4779) or (lptB [ECOK1_3622] and ECOK1_4778 and ECOK1_4779 and ECOK1_3620)

2. Phosphoethanolamine lipid IVa transport via vector periplasm to extracellular
   1' Phosphoethanolamin lipidIVa [periplasm] => Periplasmic lipid A binding protein [periplasm] + 1' Phosphoethanolamin lipidIVa [extracellular space]
   Genes: imp [ECOK1_0055] and ECOK1_0651

Subsystem: Lipopolysaccharide Biosynthesis Recycling